KEGG pathway: Biosynthesis of secondary metabolites (part 5 of 8)

1725 reactions in ModelSEED biochemistry, ordered through shared intermediates.

845. rxn04432 | S-adenosyl-L-methionine:caffeoyl-CoA 3-O-methyltransferase | S-Adenosyl-L-methionine + 5-Hydroxyferuloyl-CoA <=> S-Adenosyl-homocysteine + H+ + Sinapoyl-CoA | EC 2.1.1.104
846. rxn04433 | R06579 | p-Coumaraldehyde => Caffeyl aldehyde | EC 1.14.13.-
847. rxn04434 | R06580 | p-Coumaryl alcohol => Caffeyl alcohol
848. rxn04437 | 4-coumarate:CoA ligase (AMP-forming) | ATP + CoA + 5-Hydroxyferulate <=> PPi + AMP + 5-Hydroxyferuloyl-CoA | EC 6.2.1.12; dG'0 -2.8 +/- 0.4 kcal/mol (eQuilibrator)
849. rxn04438 | R06584 | Feruloyl-CoA => 5-Hydroxyferuloyl-CoA
850. rxn04439 | R06586 | UDP-kanosamine => UDP-3-ketoglucose
851. rxn04442 | R06589 | Kanosamine 6-phosphate <=> Aminofructose 6-phosphate | EC 5.3.1.-; dG'0 0.2 +/- 0.1 kcal/mol (eQuilibrator)
852. rxn04443 | sedoheptulose-7-phosphate:D-glyceraldehyde-3-phosphate glycolaldehydetransferase | ribose-5-phosphate + Aminofructose 6-phosphate => Sedoheptulose7-phosphate + Iminoerythrose 4-phosphate | EC 2.2.1.1
853. rxn04444 | phosphoenolpyruvate:imino-D-erythrose-4-phosphate C-(1-carboxyvinyl)transferase (phosphate hydrolysing, 2-carboxy-2-oxoethyl-forming) | H2O + Phosphoenolpyruvate + Iminoerythrose 4-phosphate <=> Phosphate + AminoDAHP
854. rxn04445 | R06592 | AminoDAHP => Phosphate + AminoDHQ
855. rxn04446 | R06593 | AminoDHQ => H2O + AminoDHS | dG'0 -13.5 +/- 0.7 kcal/mol (eQuilibrator)
856. rxn04448 | R06595 | AminoDHS => H2O + H+ + AHBA | EC 4.2.1.144
857. rxn04452 | R06600 | Rifamycin => Rifamycin B
858. rxn04454 | isochorismate pyruvate-lyase (salicylate-forming) | Isochorismate => Pyruvate + SALC | EC 4.2.99.21
859. rxn04463 | UDPglucose:flavonol 3-O-D-glucosyltransferase | UDP-glucose + Luteolin => UDP + H+ + Kaempferol 3-O-glucoside | EC 2.4.1.91; dG'0 -17.7 +/- 0.5 kcal/mol (eQuilibrator)
860. rxn04470 | R06619 | Gibberellin A4 <=> Gibberellin 1
861. rxn04473 | 3,5-dihydroxyphenylacetyl-CoA:oxygen oxidoreductase (3,5-dihydroxyphenylglyoxylate-forming) | O2 + 3,5-Dihydroxyphenylacetyl-CoA => CoA + H+ + 3,5-Dihydroxyphenylglyoxylate | EC 1.13.11.80
862. rxn04474 | R06625 | H2O + 3,5-Dihydroxyphenylacetyl-CoA => 3 Malonyl-CoA
863. rxn04475 | R06626 | L-Tyrosine + 4-Hydroxybenzoylformate <=> p-hydroxyphenylpyruvate + L-4-Hydroxyphenylglycine | EC 2.6.1.103; dG'0 1.9 +/- 0.7 kcal/mol (eQuilibrator)
864. rxn04476 | R06627 | S-Adenosyl-L-methionine + dTDP-3-amino-2,3,6-trideoxy-D-threo-hexopyranos-4-ulose <=> S-Adenosyl-homocysteine + H+ + dTDP-3-amino-2,3,6-trideoxy-C-methyl-D-erythro-hexopyranos-4-ulose
865. rxn04477 | R06628 | dTDP-3-amino-2,3,6-trideoxy-C-methyl-D-erythro-hexopyranos-4-ulose <=> dTDP-L-4-oxovancosamine | dG'0 0.0 +/- 0.0 kcal/mol (eQuilibrator)
866. rxn04478 | R06629 | NADPH + H+ + dTDP-L-4-oxovancosamine <=> NADP + dTDP-L-epivancosamine | dG'0 -2.0 +/- 0.4 kcal/mol (eQuilibrator)
867. rxn04480 | R06631 | Pyridoxamine phosphate + dTDP 1-ester with (6R)-5,6-dihydro-4-hydroxy-6-methyl-5-oxo-2H-pyran <=> Pyridoxal phosphate + dTDP-3-amino-2,3,6-trideoxy-D-threo-hexopyranos-4-ulose | dG'0 5.8 +/- 0.4 kcal/mol (eQuilibrator)
868. rxn04482 | R06633 | FMN + (S)-4-Hydroxymandelate <=> FMNH2 + 4-Hydroxybenzoylformate
869. rxn04483 | R06634 | Pyridoxamine phosphate + 3,5-Dihydroxyphenylglyoxylate <=> Pyridoxal phosphate + 3,5-Dihydroxy-phenylglycine | dG'0 0.9 +/- 0.2 kcal/mol (eQuilibrator)
870. rxn04488 | R06653 | Tetrangulol => 19-Hydroxytetrangulol
871. rxn04489 | R06654 | 19-Hydroxy-8-O-methyltetrangulol => 19-Hydroxytetrangulol
872. rxn04490 | R06655 | 19-Hydroxy-8-O-methyltetrangulol => PD116740
873. rxn04501 | R06666 | Aquayamycin + dTDP-beta-L-rhodinose <=> H+ + dTDP + 100-2
874. rxn04502 | R06667 | 100-2 + dTDP-beta-L-rhodinose <=> H+ + dTDP + Urdamycin G | dG'0 -4.0 +/- 0.7 kcal/mol (eQuilibrator)
875. rxn04508 | R06673 | Stealthin C <=> Prekinamycin
876. rxn04509 | R06674 | Prekinamycin => Kinamycin D
877. rxn04510 | auramycinone:NADP+ 7-oxidoreductase | Auramycinone => 2 H+ + Auraviketone | EC 1.1.1.-; dG'0 -11.3 +/- 0.6 kcal/mol (eQuilibrator)
878. rxn04511 | R06679 | 12-Deoxyaklanonic acid => Aklanonic acid
879. rxn04512 | S-adenosyl-L-methionine:aklanonic-acid O-methyltransferase | S-Adenosyl-L-methionine + Aklanonic acid <=> S-Adenosyl-homocysteine + Aklanonic acid methyl ester | EC 2.1.1.-, 2.1.1.288
880. rxn04513 | R06681 | Aklanonic acid methyl ester <=> Aklaviketone
881. rxn04514 | aklavinone:NADP+ 7-oxidoreductase | Aklavinone => 2 H+ + Aklaviketone | EC 1.1.1.-; dG'0 -11.3 +/- 0.6 kcal/mol (eQuilibrator)
882. rxn04515 | aklavinone,NADPH:oxygen oxidoreductase | Aklavinone => epsilon-Rhodomycinone | EC 1.14.13.-
883. rxn04516 | dTDP-beta-L-daunosamine:epsilon-rhodomycinone beta-L-daunosaminyltransferase | epsilon-Rhodomycinone + dTDP-beta-L-daunosamine <=> H+ + dTDP + Rhodomycin D | EC 2.4.1.-; dG'0 -4.7 +/- 0.7 kcal/mol (eQuilibrator)
884. rxn04517 | R06685 | Rhodomycin D <=> D 788-1
885. rxn04518 | R06686 | H+ + D 788-1 => CO2 + 13-Deoxycarminomycin
886. rxn04519 | S-adenosyl-L-methionine:13-deoxycarminomycin O-methyltransferase | 13-Deoxycarminomycin <=> Feudomycin A | EC 2.1.1.-
887. rxn04520 | R06688 | Feudomycin A => 13-Dihydrodaunorubicin
888. rxn04521 | R06689 | 13-Dihydrodaunorubicin => 2 H+ + Daunomycin | dG'0 -7.1 +/- 0.5 kcal/mol (eQuilibrator)
889. rxn04522 | R06690 | Daunomycin => Adriamycin
890. rxn04523 | R06691 | 13-Deoxycarminomycin => 13-Dihydrocarminomycin
891. rxn04524 | R06692 | 13-Dihydrocarminomycin => 2 H+ + Carminomycin | dG'0 -7.1 +/- 0.5 kcal/mol (eQuilibrator)
892. rxn04525 | S-adenosyl-L-methionine:carminomycin O-methyltransferase | Carminomycin <=> Daunomycin | EC 2.1.1.-
893. rxn04526 | R06694 | (13S)-13-Dihydrodaunorubicin => 2 H+ + Daunomycin | dG'0 -7.1 +/- 0.5 kcal/mol (eQuilibrator)
894. rxn04527 | R06695 | 2 H+ + (S)-DNPA => 5-Deoxodihydrokalafungin
895. rxn04528 | R06696 | 5-Deoxodihydrokalafungin <=> Dihydrokalafungin
896. rxn04529 | R06697 | Dihydrokalafungin => Actinorhodin
897. rxn04531 | R06699 | Tetracenomycin F2 => H2O + Tetracenomycin F1
898. rxn04532 | R06700 | Tetracenomycin F1 <=> Tetracenomycin D3
899. rxn04533 | R06701 | Tetracenomycin D3 <=> Tetracenomycin B3
900. rxn04534 | R06702 | Tetracenomycin B3 <=> Tetracenomycin E
901. rxn04535 | S-adenosyl-L-methionine:tetracenomycin-E O-methyltransferase | Tetracenomycin E <=> Tetracenomycin A2 | EC 2.1.1.-
902. rxn04536 | R06704 | Tetracenomycin A2 => Tetracenomycin C | EC 1.-.-.-
903. rxn04544 | R06712 | Tetracenomycin B3 => 8-Demethyltetracenomycin C
904. rxn04546 | R06714 | Tetracenomycin A2 => Tetracenomycin X
905. rxn04549 | dTDP-D-oliose:premithramycin-A1 D-oliosyltransferase | Premithramycin A1 + dTDP-beta-D-oliose <=> H+ + dTDP + Premithramycin A2' | EC 2.4.1.-; dG'0 -4.0 +/- 0.7 kcal/mol (eQuilibrator)
906. rxn04550 | R06718 | Premithramycin A2' + dTDP-beta-D-mycarose <=> H+ + dTDP + Premithramycin A3 | EC 2.4.1.-; dG'0 -4.0 +/- 0.7 kcal/mol (eQuilibrator)
907. rxn04555 | R06724 | Homospermidine => Trachelanthamidine
908. rxn04556 | R06725 | Trachelanthamidine => Retronecine
909. rxn04557 | R06726 | 2 L-Isoleucine + Retronecine <=> Senecionine
910. rxn04559 | cocaine benzoylhydrolase | H2O + Cocaine => H+ + Benzoate + Methyl ecgonine | EC 3.1.1.1, 3.1.1.84; dG'0 -7.2 +/- 0.6 kcal/mol (eQuilibrator)
911. rxn04571 | primary-amine oxidase | H2O + O2 + Cadaverine => NH3 + H2O2 + 5-Aminopentanal | EC 1.4.3.21
912. rxn04572 | rxn04572 | 5-Aminopentanal <=> H2O + Piperideine
913. rxn04575 | rxn04575 | H2O + (E)-Cinnamate <=> Tropate
914. rxn04576 | R06745 | Cocaine => (E)-Cinnamate
915. rxn04578 | R06757 | DMAPP + p-hydroxyphenylpyruvate => PPi + 3-Dimethylallyl-4-hydroxyphenylpyruvate | EC 2.5.1.111
916. rxn04579 | R06758 | O2 + 3-Dimethylallyl-4-hydroxyphenylpyruvate => CO2 + 3-Dimethylallyl-4-hydroxymandelic acid | EC 1.13.11.83
917. rxn04580 | R06759 | O2 + 3-Dimethylallyl-4-hydroxymandelic acid => H2O + CO2 + 3-Dimethylallyl-4-hydroxybenzoate | EC 1.13.12.23
918. rxn04581 | R06762 | 3-Dimethylallyl-4-hydroxybenzaldehyde => 3-Dimethylallyl-4-hydroxyphenylpyruvate
919. rxn04582 | R06763 | 3-Dimethylallyl-4-hydroxybenzaldehyde => 3-Dimethylallyl-4-hydroxybenzoate
920. rxn04584 | R06767 | 2 S-Adenosyl-L-methionine + Coumermic acid + 2 dTDP-5-dimethyl-L-lyxose <=> 2 S-Adenosyl-homocysteine + 4 H+ + 2 dTDP + Coumermycin D
921. rxn04586 | R06770 | Novobiocic acid + dTDP-5-dimethyl-L-lyxose => H+ + dTDP + Desmethyldescarbamoylnovobiocin | EC 2.4.1.302; dG'0 -21.0 +/- 0.7 kcal/mol (eQuilibrator)
922. rxn04587 | R06771 | S-Adenosyl-L-methionine + Desmethyldescarbamoylnovobiocin <=> S-Adenosyl-homocysteine + H+ + Descarbamoylnovobiocin | EC 2.1.1.285
923. rxn04588 | R06772 | Carbamoylphosphate + Descarbamoylnovobiocin => Phosphate + Novobiocin | EC 2.1.3.12
924. rxn04590 | R06774 | S-Adenosyl-L-methionine + Novclobiocin 105 <=> S-Adenosyl-homocysteine + H+ + Novclobiocin 104
925. rxn04593 | R06778 | ATP + 3-Amino-4,7-dihydroxy-8-methylcoumarin + Coumeroic acid <=> PPi + AMP + Coumermic acid
926. rxn04608 | 2-hydroxy-2,3-dihydrogenistein hydro-lyase (genistein-forming) | 2-Hydroxy-2,3-dihydrogenistein => H2O + H+ + Genistein | EC 4.2.1.105
927. rxn04662 | shikimate:NAD+ 3-oxidoreductase | NAD + Shikimate <=> NADH + H+ + 3-Dehydroshikimate | EC 1.1.1.-, 1.1.1.282; dG'0 3.6 +/- 0.4 kcal/mol (eQuilibrator)
928. rxn04673 | R06858 | 1-4-Dihydroxy-2-naphthoate + Phytyl diphosphate => CO2 + PPi + H+ + Demethylphylloquinone | EC 2.5.1.-
929. rxn04674 | R06859 | S-Adenosyl-L-methionine + Demethylphylloquinone <=> S-Adenosyl-homocysteine + H+ + Vitamin K1 | EC 2.1.1.163
930. rxn04679 | R06865 | O2 + 3-Hexaprenyl-4-hydroxybenzoate => 3-Hexaprenyl-4,5-dihydroxybenzoate
931. rxn04680 | R06866 | H+ + 3-Hexaprenyl-4-hydroxy-5-methoxybenzoate => CO2 + 2-Hexaprenyl-6-methoxyphenol | EC 4.1.1.-
932. rxn04704 | coproporphyrinogen-III:S-adenosyl-L-methionine oxidoreductase(decarboxylating) | 2 S-Adenosyl-L-methionine + CoproporphyrinogenIII <=> 2 CO2 + 2 L-Methionine + ProtoporphyrinogenIX + 2 5'-Deoxyadenosine | EC 1.3.98.3, 1.3.99.22
933. rxn04705 | chlorophyllide-a:NADP+ oxidoreductase | NADPH + H+ + Divinylprotochlorophyllide <=> NADP + Protochlorophyllide | EC 1.3.1.75
934. rxn04755 | zeaxanthin,NADH:oxygen oxidoreductase | NADH + O2 + H+ + Zeaxanthin => H2O + NAD + Antheraxanthin | EC 1.14.13.90
935. rxn04756 | zeaxanthin,NADH:oxygen oxidoreductase | NADH + O2 + H+ + Antheraxanthin => H2O + NAD + Violaxanthin | EC 1.14.13.90
936. rxn04757 | violaxanthin-neoxanthin isomerase (epoxide-opening) | Violaxanthin <=> Neoxanthin | EC 5.3.99.9
937. rxn04758 | R06949 | Neoxanthin <=> 9'-cis-Neoxanthin
938. rxn04759 | R06950 | Violaxanthin <=> 9-cis-Violaxanthin | dG'0 0.0 +/- 0.0 kcal/mol (eQuilibrator)
939. rxn04761 | 9'-cis-Neoxanthin:9-cis-epoxycarotenoid dioxygenase | O2 + 9'-cis-Neoxanthin => Xanthoxin + C25-Allenic-apo-aldehyde | EC 1.13.11.51
940. rxn04762 | 9-cis-Violaxanthin:9-cis-epoxycarotenoid dioxygenase | O2 + 9-cis-Violaxanthin => Xanthoxin + C25-Epoxy-apo-aldehyde | EC 1.13.11.51
941. rxn04763 | xanthoxin:NAD+ oxidoreductase | NAD + Xanthoxin <=> NADH + H+ + Abscisic aldehyde | EC 1.1.1.288
942. rxn04766 | abscisic-aldehyde:oxygen oxidoreductase | H2O + O2 + Abscisic aldehyde => H2O2 + H+ + (-)-ABA | EC 1.2.3.14
943. rxn04771 | carotenoid beta-end group lyase (decyclizing) | delta-Carotene => alpha-Carotene | EC 5.5.1.-, 5.5.1.19
944. rxn04772 | carotenoid psi-end group lyase (decyclizing) | Lycopene => delta-Carotene | EC 5.5.1.18
945. rxn04784 | 5-formaminoimidazole-4-carboxamide-1-beta-D-ribofuranosyl 5'-monophosphate synthetase | ATP + Formate + AICAR <=> ADP + Phosphate + FAICAR | EC 6.3.4.-, 6.3.4.23
946. rxn04798 | R06991 | 34a-Deoxy-rifamycin W => Rifamycin W
947. rxn04800 | R06993 | Rifamycin W => 4 H+ + Rifamycin Z
948. rxn04801 | R06994 | H+ + Rifamycin W-hemiacetal <=> Demethyl-desacetyl-rifamycin S
949. rxn04802 | R06995 | Demethyl-desacetyl-rifamycin S => Rifamycin Z
950. rxn04805 | S-adenosyl-L-methionine:27-O-demethylrifamycin-SV 27-O-methyltransferase | 27-O-Demethyl-rifamycin SV <=> Rifamycin | EC 2.1.1.-
951. rxn04806 | R06999 | Rifamycin => H+ + Rifamycin S
952. rxn04945 | D-glucose:NADP+ 1-oxidoreductase | NADP + D-Glucose <=> NADPH + H+ + Gluconolactone | EC 1.1.1.119, 1.1.1.360; dG'0 -0.4 +/- 0.7 kcal/mol (openTECR)
953. rxn04962 | violaxanthin:ascorbate oxidoreductase | L-Ascorbate + H+ + Violaxanthin <=> H2O + Dehydroascorbate + Antheraxanthin | EC 1.10.99.3
954. rxn04963 | antheraxanthin:ascorbate oxidoreductase | L-Ascorbate + H+ + Antheraxanthin <=> H2O + Dehydroascorbate + Zeaxanthin | EC 1.10.99.3
955. rxn04971 | R07190 | H+ + N,N-Dihydroxy-L-tyrosine => H2O + CO2 + (Z)-4-Hydroxyphenylacetaldehyde-oxime | EC 1.14.13.41
956. rxn04978 | zeaxanthin,NADPH:oxygen oxidoreductase | NADPH + O2 + H+ + Zeaxanthin => H2O + NADP + Antheraxanthin | EC 1.14.13.90
957. rxn04979 | zeaxanthin,NAD(P)H:oxygen oxidoreductase | NADPH + O2 + H+ + Antheraxanthin => H2O + NADP + Violaxanthin | EC 1.14.13.90
958. rxn04992 | 1-aminocyclopropane-1-carboxylate oxygenase (ethylene-forming) | O2 + L-Ascorbate + H+ + 1-Aminocyclopropane-1-carboxylate => 2 H2O + CO2 + HCN + Dehydroascorbate + Ethylene | EC 1.14.17.4
959. rxn04996 | dimethyallyl diphosphate:NADP+ oxidoreductase | NADPH + H+ + 1-Hydroxy-2-methyl-2-butenyl 4-diphosphate => H2O + NADP + DMAPP | EC 1.17.1.2
960. rxn05004 | S-adenosyl-L-methionine:gamma-tocopherol 5-O-methyltransferase | S-Adenosyl-L-methionine + gamma-Tocopherol <=> S-Adenosyl-homocysteine + H+ + Vitamin E | EC 2.1.1.95
961. rxn05016 | malonyl-CoA:N-methylanthraniloyl-CoA malonyltransferase (cyclizing) | 3 H+ + 3 Malonyl-CoA + N-Methylanthraniloyl-CoA => H2O + 4 CoA + 3 CO2 + 1,3-Dihydroxy-N-methylacridone | EC 2.3.1.159
962. rxn05023 | 1,4-dihydroxy-2-naphthoyl-CoA hydrolase | H2O + 1,4-Dihydroxy-2-naphthoyl-CoA => CoA + H+ + 1-4-Dihydroxy-2-naphthoate | EC 3.1.2.28; dG'0 -6.9 +/- 0.4 kcal/mol (eQuilibrator)
963. rxn05024 | 4-(2-carboxyphenyl)-4-oxobutanoyl-CoA dehydratase (cyclizing) | H+ + Succinylbenzoyl-CoA => H2O + 1,4-Dihydroxy-2-naphthoyl-CoA | EC 4.1.3.36
964. rxn05034 | solanesyl-diphosphate:4-hydroxybenzoate nonaprenyltransferase | 4-Hydroxybenzoate + Solanesyl diphosphate => PPi + Nonaprenyl-4-hydroxybenzoate | EC 2.5.1.39
965. rxn05065 | 2,7,4'-trihydroxyisoflavanone hydro-lyase (daidzein-forming) | 2,7,4'-Trihydroxyisoflavanone => H2O + H+ + Daidzein | EC 4.2.1.105
966. rxn05071 | squalene mutase (cyclizing) | H2O + Supraene => 22-Hopanol | EC 4.2.1.129
967. rxn05072 | 1D-myo-inositol-3-phosphate lyase (isomerizing) | D-glucose-6-phosphate => Inositol 3-phosphate | EC 5.5.1.4
968. rxn05113 | indole,NADPH:oxygen oxidoreductase (2-hydroxylating) | NADPH + O2 + H+ + indol => H2O + NADP + Indolin-2-one | EC 1.14.13.137
969. rxn05114 | 5-amino-1-(5-phospho-D-ribosyl)imidazole:carbon-dioxide ligase (ADP-forming) | ATP + H2CO3 + AIR <=> ADP + Phosphate + 2 H+ + 5-phosphoribosyl-5-carboxyaminoimidazole | EC 6.3.4.18
970. rxn05120 | protoheme IX farnesyltransferase | H2O + Heme + Farnesyldiphosphate <=> PPi + hemeO | EC 2.5.1.-
971. rxn05121 | R07412 | hemeO <=> hemeA
972. rxn05125 | N-Methylanthranilate:CoA ligase (AMP-forming) | ATP + CoA + N-Methylanthranilate <=> PPi + AMP + N-Methylanthraniloyl-CoA | EC 6.2.1.-, 6.2.1.32; dG'0 -2.8 +/- 0.4 kcal/mol (eQuilibrator)
973. rxn05130 | indolin-2-one,NADPH:oxygen oxidoreductase (3-hydroxylating) | NADPH + O2 + H+ + Indolin-2-one => H2O + NADP + Dioxindole | EC 1.14.13.138
974. rxn05131 | 3-hydroxyindolin-2-one,NADPH:oxygen oxidoreductase (2-hydroxy-2H-1,4-benzoxazin-3(4H)-one-forming) | NADPH + O2 + H+ + Dioxindole => H2O + NADP + HBOA | EC 1.14.13.139
975. rxn05132 | 2-hydroxy-2H-1,4-benzoxazin-3(4H)-one,NADPH:oxygen oxidoreductase (N-hydroxylating) | NADPH + O2 + H+ + HBOA => H2O + NADP + DIBOA | EC 1.14.13.140
976. rxn05137 | 5-O-caffeoylshikimic acid:shikimate hydroxycinnamoyltransferase | CoA + 5-O-Caffeoylshikimic acid <=> Caffeoyl-CoA + Shikimate | EC 2.3.1.133, 3.1.2.-
977. rxn05139 | p-coumaroyl-CoA:caffeoyl-CoA 3-hydroxylase | 4-Coumaroyl-CoA => Caffeoyl-CoA | EC 1.14.13.-
978. rxn05772 | NADH:ferricytochrome-b5 oxidoreductase | NADH + H+ + 2 Ferricytochrome b5 <=> NAD + 2 Ferrocytochrome b5 | EC 1.6.2.2
979. rxn05806 | D-glucose:acceptor 1-oxidoreductase | D-Glucose + A <=> Gluconolactone + AH2 | EC 1.1.99.10, 1.1.99.35
980. rxn05815 | (S)-malate:acceptor oxidoreductase | L-Malate + A <=> Oxaloacetate + AH2 | EC 1.1.5.4
981. rxn05930 | CMP-N-acetylneuraminate,ferrocytochrome-b5:oxygen oxidoreductase (N-acetyl-hydroxylating) | O2 + 2 H+ + CMP-N-acetylneuraminate + 2 Ferrocytochrome b5 <=> H2O + CMP-NeuNGc + 2 Ferricytochrome b5 | EC 1.14.18.2
982. rxn05947 | L-proline:(acceptor) oxidoreductase | L-Proline + A <=> 1-Pyrroline-5-carboxylate + AH2 | EC 1.5.99.8
983. rxn06047 | N-acetylneuraminate,ferrocytochrome-b5:oxygen oxidoreductase (N-acetyl-hydroxylating) | O2 + 2 H+ + Neu5Ac + 2 Ferrocytochrome b5 <=> H2O + NeuNGc + 2 Ferricytochrome b5 | EC 1.14.18.2
984. rxn06095 | 1,4-alpha-D-Glucan:1,4-alpha-D-glucan 6-alpha-D-(1,4-alpha-D-glucano)-transferase | Amylose <=> Starch | EC 2.4.1.18
985. rxn06096 | 1,4-alpha-D-Glucan:orthophosphate alpha-D-glucosyltransferase | Phosphate + Starch <=> Glucose-1-phosphate + Amylose | EC 2.4.1.1
986. rxn06109 | Succinate:ubiquinone oxidoreductase | Succinate + Q <=> Fumarate + QH2 | EC 1.3.5.1
987. rxn06112 | Penicillin amidohydrolase | H2O + Penam <=> Carboxylic acid + 6-Aminopenicillanate | EC 3.5.1.11
988. rxn06120 | Polyphosphate:D-glucose 6-phosphotransferase | beta-D-Glucose => beta-D-Glucose 6-phosphate | EC 2.7.1.63; dG'0 -212.9 +/- 1.5 kcal/mol (dGPredictor)
989. rxn06161 | Ecdysone, hydrogen-donor:oxygen oxidoreductase (20-hydroxylating) | O2 + Ecdysone + AH2 <=> H2O + 20-Hydroxyecdysone + A | EC 1.14.99.22
990. rxn06186 | Donor:hydrogen-peroxide oxidoreductase | Coniferol <=> Guaiacyl lignin | EC 1.11.1.21, 1.11.1.7
991. rxn06306 | UTP:beta-L-arabinose-1-phosphate uridylyltransferase | UTP + H+ + beta-L-Arabinose 1-phosphate <=> PPi + UDP-L-arabinose | EC 2.7.7.64; dG'0 0.6 +/- 1.5 kcal/mol (dGPredictor)
992. rxn06334 | (S)-2-methylbutanoyl-CoA:acceptor 2,3-oxidoreductase | 2-Methylbutyryl-CoA + A <=> Tiglyl-CoA + AH2 | EC 1.3.8.1, 1.3.99.12, 1.3.99.3
993. rxn06501 | R03833 | (+)-Reticuline + A <=> 1,2-Dehydroreticuline + AH2 | EC 1.5.-.-
994. rxn06530 | Donor:hydrogen-peroxide oxidoreductase | Sinapyl alcohol <=> Syringyl lignin | EC 1.11.1.21, 1.11.1.7
995. rxn06552 | Donor:hydrogen-peroxide oxidoreductase | p-Coumaryl alcohol <=> p-Hydroxyphenyl lignin | EC 1.11.1.21, 1.11.1.7
996. rxn06591 | L-glutamate-semialdehyde: NADP+ oxidoreductase(L-glutamyl-tRNA(Glu)-forming) | NADPH + H+ + L-Glutamyl-tRNA-Glu <=> NADP + L-Glutamate1-semialdehyde + tRNA-Glu | EC 1.2.1.70
997. rxn06790 | zeta-Carotene, hydrogen-donor:oxygen oxidoreductase | O2 + zeta-Carotene + AH2 <=> 2 H2O + Neurosporene + A | EC 1.3.5.6, 1.3.99.26, 1.3.99.28, 1.3.99.30, 1.3.99.31
998. rxn06792 | Neurosporene, hydrogen-donor:oxygen oxidoreductase | O2 + Neurosporene + AH2 <=> 2 H2O + Lycopene + A | EC 1.3.5.6, 1.3.99.26, 1.3.99.30, 1.3.99.31
999. rxn06831 | S-adenosyl-L-methione:demethylmenaquinone methyltransferase | S-Adenosyl-L-methionine + 2dmmq7 <=> S-Adenosyl-homocysteine + H+ + mql7 | EC 2.1.1.163
1000. rxn06879 | UDP-D-galacturonate:1,4-alpha-poly-D-galacturonate 4-alpha-D-galacturonosyltransferase | UDPgalacturonate <=> UDP + Pectin | EC 2.4.1.43
1001. rxn06937 | L-glutamate:tRNA(Glu) ligase (AMP-forming) | ATP + L-Glutamate + tRNA-Glu <=> PPi + AMP + H+ + L-Glutamyl-tRNA-Glu | EC 6.1.1.17, 6.1.1.24
1002. rxn06943 | all-trans-polyprenyl diphosphate:1,4-dihydroxy-2-naphthoate polyprenyltransferase | 1-4-Dihydroxy-2-naphthoate + Farnesylfarnesylgeraniol <=> CO2 + PPi + 2dmmq7 | EC 2.5.1.74
1003. rxn06949 | R05669 | 3'-Keto-3'-deoxy-ATP => PPi + 3'-Keto-3'-deoxy-AMP | EC 3.-.-.-; dG'0 -43.2 +/- 1.5 kcal/mol (dGPredictor)
1004. rxn06988 | R05868 | Tabersonine => Horhammericine
1005. rxn07097 | Taxa-4,11-diene,hydrogen-donor:oxygen oxidoreductase (5alpha-hydroxylating) | O2 + Taxa-4,11-diene + AH2 <=> H2O + Taxa-4(20),11(12)-dien-5alpha-ol + A | EC 1.14.99.37
1006. rxn07098 | Acyl-CoA:isopenicillin N N-acyltransferase | H2O + Isopenicillin N + Acyl-CoA <=> CoA + H+ + L-2-Aminoadipate + Penam | EC 2.3.1.164
1007. rxn07099 | Penicillin hydrolase | H2O + Penam <=> H+ + Penicilloic acid | EC 3.5.2.6
1008. rxn07103 | R06370 | 2-Hydroxy-4-isopropenylcyclohexane-1-carboxyl-CoA + A <=> 4-Isopropenyl-2-oxy-cyclohexanecarboxyl-CoA + AH2 | EC 1.1.-.-
1009. rxn07105 | alpha-Pinene dehydrogenase | alpha-Pinene + AH2 <=> H2O + Myrtenol + A | EC 1.14.-.-
1010. rxn07106 | Myrtenol dehydrogenase | O2 + Myrtenol + A <=> 2 H2O + Myrtenal + AH2 | EC 1.1.-.-
1011. rxn07107 | Myrtenal dehydrogenase | H2O + Myrtenal + A <=> Myrtenic acid + AH2 | EC 1.2.-.-
1012. rxn07118 | trans-5-O-(4-coumaroyl)-D-shikimate,NADPH:oxygen oxidoreductase (3'-hydorxylating) | NADPH + O2 + H+ + 4-Coumaroylshikimate => H2O + NADP + 5-O-Caffeoylshikimic acid | EC 1.14.13.36
1013. rxn07122 | D-glucose:ubiquinone oxidoreductase | D-Glucose + Q <=> Gluconolactone + QH2 | EC 1.1.5.2
1014. rxn07125 | R06635 | Acetyl-CoA + 7 Malonyl-CoA <=> 7 CoA + 7 CO2 + 3,5,7,9,11,13,15-Heptaoxo-hexadecanoyl-[acp] | EC 2.3.1.-
1015. rxn07131 | R06641 | 8 Malonyl-CoA + Malonamoyl-CoA <=> 8 CoA + 8 CO2 + 18-Carbamoyl-3,5,7,9,11,13,15,17-octaoxo-octadecanoyl-[acp] | EC 2.3.1.-
1016. rxn07132 | R06642 | NADH + H+ + 18-Carbamoyl-3,5,7,9,11,13,15,17-octaoxo-octadecanoyl-[acp] <=> NAD + 18-Carbamoyl-9-hydroxy-3,5,7,11,13,15,17-octaoxo-octadecanoyl-[acp] | EC 1.1.1.-
1017. rxn07133 | R06643 | Acetyl-CoA + 9 Malonyl-CoA <=> 9 CoA + 9 CO2 + 3,5,7,9,11,13,15,17,19-Nonaoxo-eicosanoyl-[acp] | EC 2.3.1.-
1018. rxn07140 | S-adenosyl-L-methionine:nogalonic-acid O-methyltransferase | S-Adenosyl-L-methionine + Nogalonic acid <=> S-Adenosyl-homocysteine + NAME | EC 2.1.1.-
1019. rxn07141 | R06676 | NAME <=> Auraviketone | EC 5.5.1.23
1020. rxn07142 | R06678 | 2 H+ + NAME <=> Dihydro-NAME | dG'0 7.2 +/- 0.5 kcal/mol (eQuilibrator)
1021. rxn07150 | R06746 | ATP + L-Proline <=> PPi + AMP + L-Prolyl-[pcp]
1022. rxn07151 | R06747 | FAD + L-Prolyl-[pcp] <=> H+ + FADH2 + 2-Pyrroline-2-carboxyl-[pcp]
1023. rxn07152 | R06748 | 2-Pyrroline-2-carboxyl-[pcp] <=> 2 H+ + Pyrrole-2-carboxyl-[pcp]
1024. rxn07155 | R06752 | O2 + 2 H+ + L-Tyrosyl-[pcp] <=> H2O + beta-Hydroxy-L-tyrosyl-[pcp]
1025. rxn07156 | R06753 | beta-Hydroxy-L-tyrosyl-[pcp] <=> 3 H+ + beta-Keto-L-tyrosyl-[pcp]
1026. rxn07161 | R06760 | beta-Hydroxy-L-tyrosyl-[pcp] <=> 3-Dimethylallyl-beta-hydroxy-L-tyrosyl-[pcp]
1027. rxn07162 | R06761 | 3-Dimethylallyl-beta-hydroxy-L-tyrosyl-[pcp] <=> 3-Dimethylallyl-4-hydroxybenzaldehyde
1028. rxn07163 | R06764 | beta-Keto-L-tyrosyl-[pcp] <=> 2-Hydroxy-beta-keto-L-tyrosyl-[pcp]
1029. rxn07164 | R06765 | 2-Hydroxy-beta-keto-L-tyrosyl-[pcp] <=> 3-Amino-4,7-dihydroxycoumarin
1030. rxn07165 | R06766 | 3-Amino-4,7-dihydroxycoumarin <=> 3-Amino-4,7-dihydroxy-8-chlorocoumarin
1031. rxn07166 | R06768 | Coumermycin D + 2 5-Methyl-pyrrole-2-carboxyl-[pcp] <=> Coumermycin
1032. rxn07167 | R06775 | Novclobiocin 104 + 5-Methyl-pyrrole-2-carboxyl-[pcp] <=> Clorobiocin
1033. rxn07178 | R06992 | Rifamycin W <=> 2 H+ + Rifamycin W-hemiacetal
1034. rxn07219 | malonyl-CoA:4-coumaroyl-CoA malonyltransferase (cyclizing, reducing) | NADPH + 4 H+ + 3 Malonyl-CoA + 4-Coumaroyl-CoA => H2O + NADP + 4 CoA + 3 CO2 + Isoliquiritigenin | EC 1.3.1.-, 2.3.1.170, 2.3.1.74
1035. rxn07271 | Delta5-3-ketosteroid isomerase | Campesterol <=> Campest-4-en-3beta-ol | EC 5.3.3.1; dG'0 0.0 +/- 0.0 kcal/mol (eQuilibrator)
1036. rxn07272 | 3-beta-hydroxysteroid dehydrogenase | NAD + Campest-4-en-3beta-ol <=> NADH + H+ + Campest-4-en-3-one | dG'0 2.2 +/- 0.4 kcal/mol (eQuilibrator)
1037. rxn07273 | Campest-4-en-3-one,NADPH:steroid 5alpha-reductase | NADPH + H+ + Campest-4-en-3-one <=> NADP + 5alpha-Campestan-3-one | EC 1.3.1.-, 1.3.99.-
1038. rxn07274 | 6-Oxocampestanol,NADPH:brassinosteroid C22alpha-hydroxylase | NADPH + O2 + H+ + 6-Oxocampestanol => H2O + NADP + Cathasterone | EC 1.14.13.-
1039. rxn07275 | 6-Deoxo-cathasterone:brassinosteroid C23alpha-hydroxylase | O2 + AH2 + Cathasterone <=> H2O + A + Teasterone | EC 1.14.-.-
1040. rxn07277 | Teasterone:brassinosteroid C3-oxidoreductase | Teasterone => 2 H+ + 3-Dehydroteasterone | EC 1.14.-.-; dG'0 -11.3 +/- 0.6 kcal/mol (eQuilibrator)
1041. rxn07278 | Campesterol,NADPH:brassinosteroid C22alpha-hydroxylase | NADPH + O2 + H+ + Campesterol => H2O + NADP + 22alpha-Hydroxy-campesterol | EC 1.14.13.-
1042. rxn07279 | 22alpha-Hydroxy-campesterol:3-oxosteroid Delta5-Delta4-isomerase,NAD+ 3-oxidoreductase | 22alpha-Hydroxy-campesterol => 2 H+ + 22alpha-Hydroxy-campest-4-en-3-one | dG'0 -11.3 +/- 0.6 kcal/mol (eQuilibrator)
1043. rxn07280 | 22alpha-Hydroxy-campest-4-en-3-one,NADPH:steroid 5alpha-reductase | NADPH + H+ + 22alpha-Hydroxy-campest-4-en-3-one <=> NADP + 22alpha-Hydroxy-5alpha-campestan-3-one | EC 1.3.1.-, 1.3.99.-
1044. rxn07281 | 6-Deoxocathasterone:brassinosteroid C23alpha-hydroxylase | O2 + 2 H+ + 6-Deoxocathasterone => H2O + 6-Deoxoteasterone | EC 1.14.-.-
1045. rxn07282 | 6-Deoxoteasterone:brassinosteroid C3-oxidoreductase | 6-Deoxoteasterone => 2 H+ + 3-Dehydro-6-deoxoteasterone | EC 1.14.-.-; dG'0 -11.3 +/- 0.6 kcal/mol (eQuilibrator)
1046. rxn07283 | 6-Deoxocastasterone:brassinosteroid C6-oxidase | O2 + 2 H+ + 6-Deoxocastasterone => H2O + 6alpha-Hydroxy-castasterone | EC 1.14.-.-
1047. rxn07284 | R07451 | 6alpha-Hydroxy-castasterone => 2 H+ + Castasterone | EC 1.14.-.-; dG'0 -11.3 +/- 0.6 kcal/mol (eQuilibrator)
1048. rxn07299 | R07467 | O2 + AH2 + Campestanol <=> H2O + A + 6alpha-Hydroxycampestanol
1049. rxn07300 | R07468 | 6alpha-Hydroxycampestanol => 2 H+ + 6-Oxocampestanol | dG'0 -11.3 +/- 0.6 kcal/mol (eQuilibrator)
1050. rxn07302 | R07470 | O2 + AH2 + Typhasterol <=> H2O + A + Castasterone
1051. rxn07303 | R07471 | Castasterone => Brassinolide | EC 1.14.-.-
1052. rxn07314 | R07483 | NADPH + H+ + delta8,14 -Sterol <=> NADP + 4alpha-Methylfecosterol | EC 1.3.1.70
1053. rxn07315 | R07484 | 4alpha-Methylfecosterol <=> 24-Methylene lophenol | EC 5.3.3.5
1054. rxn07316 | R07485 | 24-Ethylidene lophenol <=> delta7-Avenasterol | EC 1.14.13.72
1055. rxn07317 | R07486 | delta7-Avenasterol => 2 H+ + 5-Dehydroavenasterol | EC 1.14.21.6
1056. rxn07318 | R07487 | 2 H+ + 5-Dehydroavenasterol <=> Isofucosterol | EC 1.3.1.21
1057. rxn07319 | R07488 | NADPH + H+ + Isofucosterol <=> NADP + Sitosterol | EC 1.3.1.72
1058. rxn07320 | R07489 | Sitosterol <=> 2 H+ + Stigmasterol | dG'0 2.0 +/- 0.5 kcal/mol (eQuilibrator)
1059. rxn07321 | R07490 | 24-Methylene lophenol <=> Episterol | EC 1.14.13.72
1060. rxn07322 | R07491 | Episterol => 2 H+ + 5-Dehydroepisterol | EC 1.14.21.6, 1.3.3.-
1061. rxn07331 | phytyl-diphosphate:homogentisate phytyltransferase (decarboxylating) | H+ + Homogentisate + Phytyl diphosphate => CO2 + PPi + 2-Methyl-6-phytylquinol | EC 2.5.1.-, 2.5.1.115
1062. rxn07332 | R07501 | S-Adenosyl-L-methionine + 2-Methyl-6-phytylquinol => S-Adenosyl-homocysteine + H+ + 2,3-Dimethyl-5-phytylquinol | EC 2.1.1.-, 2.1.1.295
1063. rxn07333 | R07502 | 2,3-Dimethyl-5-phytylquinol => gamma-Tocopherol | EC 5.5.1.24
1064. rxn07334 | R07503 | 2-Methyl-6-phytylquinol => delta-Tocopherol
1065. rxn07335 | S-adenosyl-L-methionine:delta-tocopherol 5-O-methyltransferase | S-Adenosyl-L-methionine + delta-Tocopherol => S-Adenosyl-homocysteine + H+ + beta-Tocopherol | EC 2.1.1.95
1066. rxn07339 | R07508 | beta-Tocopherol <=> Vitamin E
1067. rxn07343 | 7,9,7',9'-tetracis-lycopene cis-trans-isomerase | 7,9,7',9'-Tetra-cis-lycopene <=> Lycopene | EC 5.2.1.-, 5.2.1.13; dG'0 0.0 +/- 0.0 kcal/mol (eQuilibrator)
1068. rxn07361 | alpha-carotene,NADH:oxygen 3-oxidoreductase | alpha-Carotene => Zeinoxanthin | EC 1.14.13.-, 1.14.13.129
1069. rxn07362 | Zeinoxanthin,hydrogen-donor:oxygen oxidoreductase (3'-hydroxylating) | Zeinoxanthin => Lutein | EC 1.14.99.45
1070. rxn07389 | beta-carotene,NADH:oxygen 3-oxidoreductase | beta-Carotene => beta-Cryptoxanthin | EC 1.14.13.-, 1.14.13.129
1071. rxn07390 | beta-cryptoxanthin,NADH:oxygen 3'-oxidoreductase | beta-Cryptoxanthin => Zeaxanthin | EC 1.14.13.-, 1.14.13.129
1072. rxn07406 | UDP-D-glucose:abscisate beta-D-glucosyltransferase | UDP-glucose + (-)-ABA <=> UDP + Abscisic acid glucose ester | EC 2.4.1.263; dG'0 2.7 +/- 0.7 kcal/mol (eQuilibrator)
1073. rxn07434 | R07603 | TPP + H+ + 3MOP <=> CO2 + 2-Methyl-1-hydroxybutyl-TPP | EC 1.2.4.4
1074. rxn07435 | R07604 | Lipoamide + 2-Methyl-1-hydroxybutyl-TPP <=> TPP + H+ + S-(2-Methylbutanoyl)-dihydrolipoamide-E | EC 1.2.4.4
1075. rxn07441 | LL-2,6-diaminoheptanedioate:2-oxoglutarate aminotransferase | 2-Oxoglutarate + LL-2,6-Diaminopimelate => H2O + L-Glutamate + H+ + tetrahydrodipicolinate | EC 2.6.1.83
1076. rxn07446 | 2-trans,6-trans-farnesyl-diphosphate diphosphate-lyase (amorpha-4,11-diene-forming) | Farnesyldiphosphate => PPi + Amorpha-4,11-diene | EC 4.2.3.24
1077. rxn07447 | geranyl-diphosphate diphosphate-lyase [(3S)-linalool-forming] | H2O + Geranyldiphosphate => PPi + (+)-Linalool | EC 4.2.3.-, 4.2.3.25
1078. rxn07448 | geranyl-diphosphate diphosphate-lyase [(3R)-linalool-forming] | H2O + Geranyldiphosphate => PPi + Linalool | EC 4.2.3.26
1079. rxn07462 | 2-trans,6-trans-farnesyl-diphosphate diphosphate-lyase [(1E,4S,5E,7R)-germacra-1(10),5-dien-11-ol-forming] | H2O + Farnesyldiphosphate => PPi + Germacradienol | EC 4.2.3.22
1080. rxn07464 | 2-trans,6-trans-farnesyl-diphosphate diphosphate-lyase (germacrene-A-forming) | Farnesyldiphosphate => PPi + (+)-Germacrene A | EC 4.2.3.23
1081. rxn07473 | R07658 | NAD + UDPglucuronate <=> NADH + CO2 + UDP-L-Ara4O | EC 1.1.1.305
1082. rxn07474 | R07659 | L-Glutamate + UDP-L-Ara4O <=> 2-Oxoglutarate + UDP-L-Ara4N | EC 2.6.1.87, 2.6.1.92; dG'0 6.6 +/- 0.6 kcal/mol (eQuilibrator)
1083. rxn07475 | R07660 | 10-Formyltetrahydrofolate + UDP-L-Ara4N <=> H+ + Tetrahydrofolate + UDP-L-Ara4FN | EC 2.1.2.13
1084. rxn07476 | UDP-4-deoxy-4-formamido-L-arabinose:undecaprenyl-phosphate 4-deoxy-4-formamido-L-arabinosyltransferase | Undecaprenylphosphate + UDP-L-Ara4FN <=> UDP + Undecaprenyl phosphate alpha-L-Ara4FN | EC 2.4.2.-, 2.7.8.30
1085. rxn07489 | R07674 | H2O + L-Galactose 1-phosphate => Phosphate + L-Galactose | EC 3.1.3.-, 3.1.3.93; dG'0 -5.2 +/- 0.4 kcal/mol (eQuilibrator)
1086. rxn07490 | L-galactose:NAD+ 1-oxidoreductase | NAD + L-Galactose <=> NADH + H+ + L-Galactono-1,4-lactone | EC 1.1.1.122, 1.1.1.316; dG'0 -3.7 +/- 1.2 kcal/mol (openTECR)
1087. rxn07493 | R07678 | Phosphate + GDP-L-galactose <=> GDP + H+ + L-Galactose 1-phosphate | EC 2.7.7.-, 2.7.7.69; dG'0 -3.5 +/- 1.5 kcal/mol (dGPredictor)
1088. rxn07525 | R07711 | NADPH + O2 + H+ + Liquiritigenin => H2O + NADP + 6,7,4'-Trihydroxyflavanone | EC 1.14.13.-
1089. rxn07529 | 6,7,4'-trihydroxyflavanone,NADPH:oxygen oxidoreductase (isoflavanone-forming) | NADPH + O2 + H+ + 6,7,4'-Trihydroxyflavanone => H2O + NADP + 2,6,7,4'-Tetrahydroxyisoflavanone | EC 1.14.13.-, 1.14.13.86
1090. rxn07530 | R07716 | 2,6,7,4'-Tetrahydroxyisoflavanone => H2O + H+ + 6-Hydroxydaidzein | EC 4.2.1.-